MNXR180052: RXN-8618

Reaction: diphosphate + (2E)-geraniol = (2E)-geranyl phosphate + H2O
Not balanced or not checked.
Compounds:
- diphosphate (MNXM11; chebi:33019), HO7P2, charge -3, SMILES [H]OP(=O)([O-])OP(=O)([O-])[O-]
- (2E)-geraniol (MNXM740315; chebi:17447), C10H18O, charge 0, SMILES CC(C)=CCC/C(C)=C/CO
- (2E)-geranyl phosphate (MNXM731876; chebi:88107), C10H17O4P, charge -2, SMILES CC(C)=CCC/C(C)=C/COP(=O)([O-])[O-]
- H2O (WATER; mnx:WATER), H2O, charge 0, SMILES [H]O[H]
EC numbers: 4.2.3.-

The same reaction in each source database:
- ModelSEED rxn31774 (RXN-8618; rxn1369_r): H2O + (E)-geranyl phosphate = PPi + Geraniol
- ModelSEED rxn39104 (RXN-8618; rxn1369_c): H2O + (E)-geranyl phosphate = PPi + Geraniol
